Ortholog: ATP synthase mitochondrial F1 complex assembly factor 2
KEGG ortholog K07556
Symbol: ATPeAF2, ATPAF2, ATP12

[Diseases]
  ATP synthase deficiency (H01369)

[Functional classification]
  KEGG Orthology (KO) > Brite Hierarchies > Protein families: genetic information processing > Mitochondrial biogenesis
  Mitochondrial biogenesis > Mitochondrial quality control factors > Mitochondrial respiratory chain complex assembly factors > Complex-V assembly factors

[Genes in model organisms]
  Homo sapiens (human): ATPAF2
  Mus musculus (house mouse): Atpaf2
  Drosophila melanogaster (fruit fly): l(2)k14505
  Caenorhabditis elegans (nematode): Y116A8C.27
  Saccharomyces cerevisiae (budding yeast): ATP12
  Arabidopsis thaliana (thale cress): AT5G40660
  Rattus norvegicus (rat): Atpaf2
  Danio rerio (zebrafish): atpaf2
  Schizosaccharomyces pombe (fission yeast): atp12
  Oryza sativa japonica (Japanese rice): 4344085

[References]
  Wang ZG et al. Atp11p and Atp12p are assembly factors for the F(1)-ATPase in human mitochondria. J Biol Chem 276:30773-8 (2001) doi:10.1074/jbc.M104133200
